# CmbR regulon

Organism: Streptococcus gallolyticus UCN34
Source: RegPrecise 3
Regulator type: Transcription factor
Regulation mode: repressor (activator)
Size: 21 genes in 9 operons
Method: comparative genomics reconstruction; positions are relative to the first gene's start codon

Regulated operons:
- homR. Sites: ATAATCTAAATTTTTTATTAT at -175 (score 4.4); GTTATAAAAAAATCTTATCAC at -113 (score 5.9). Genes: homR (GALLO_1277): Homocysteine biosynthesis transcriptional regulato HomR, LysR family.
- tcyD-tcyE-tcyF-tcyG-tcyH. Site: GCTATAAGCAAATCTTATGGC at -104 (score 4.9). Genes: tcyD (GALLO_1275): Predicted uroporphyrinogen-III decarboxylase; tcyE (GALLO_1274): Predicted cysteine ABC transporter, substrate-binding protein; tcyF (GALLO_1273): Predicted cysteine ABC transporter, permease protein 1; tcyG (GALLO_1272): Predicted cysteine ABC transporter, permease protein 2; tcyH (GALLO_1271): Predicted cysteine ABC transporter, ATP-binding protein.
- str1582-str1581-str1580-str1579. Site: GCTATAAAAATTATTTATGGC at -96 (score 5.3). Genes: str1582 (GALLO_1237): Predicted polar amino acid ABC transporter, permease protein 1; str1581 (GALLO_1236): Predicted polar amino acid ABC transporter, permease protein 2; str1580 (GALLO_1235): Predicted polar amino acid ABC transporter, ATP-binding protein; str1579 (GALLO_1234): Predicted polar amino acid ABC transporter, substrate-binding protein.
- metE-metH. Sites: ATAATAAATTTTATTAATCTA at -221 (score 4.2); GTTATAGTTAAAAACTATAAT at -172 (score 4.6). Genes: metE (GALLO_1316): 5-methyltetrahydropteroyltriglutamate--homocysteine methyltransferase (EC 2.1.1.14); metH (GALLO_1315): 5,10-methylenetetrahydrofolate reductase (EC 1.5.1.20) / Homolog of homocysteine-binding domain.
- metB-metC. Site: GTTATAGTTTTTACTTATAGC at -142 (score 5). Genes: metB (GALLO_1768): Cystathionine gamma-synthase (EC 2.5.1.48); metC (GALLO_1767): L-cysteine desulfhydrase.
- tcyA-tcyB-tcyC. Site: CTGATAGTTTTTTCTTATCAA at -100 (score 5.2). Genes: tcyA (GALLO_0414): Cystine ABC transporter, substrate-binding protein; tcyB (GALLO_0415): Cystine ABC transporter, permease protein; tcyC (GALLO_0416): Cystine ABC transporter, ATP-binding protein.
- yvdE-gshT. Sites: GTGATAAAAAAAATCTATTGG at -98 (score 5.2); AGGATAGAATAATCTTATCAC at -61 (score 5). Genes: yvdE (GALLO_1848): Predicted glutamine amidotransferase, class I; gshT (GALLO_1847): Predicted glutathione ABC transporter, substrate-binding protein.
- gshT. Site: GTGATAAGTTTTATTTATCAC at -122 (score 6). Genes: gshT (GALLO_1845): Predicted glutathione ABC transporter, substrate-binding protein.
- metA. Site: ATTATAGCTAAAAACTATAAC at -107 (score 4.3). Genes: metA (GALLO_0824): Homoserine O-succinyltransferase (EC 2.3.1.46).

Biological process: Cysteine metabolism
Effector: O-acetyl-L-serine
Regulator family: LysR
Regulator locus tag: GALLO_1340
Regulog: CmbR - Streptococcaceae
